Arachidonate metabolism in Rattus norvegicus (Rat)

Class: Lipid metabolism

Member: Cytochrome P450 2J4, gene CYP2J4, UniProt Q9QXF7, EC 1.14.14.1
  an organic molecule + reduced [NADPH--hemoprotein reductase] + O2 => an alcohol + oxidized [NADPH--hemoprotein reductase] + H2O + H(+) [RHEA:17149] PMID:9143331
  (5Z,8Z,11Z,14Z)-eicosatetraenoate + reduced [NADPH--hemoprotein reductase] + O2 => 19-hydroxy-(5Z,8Z,11Z,14Z)-eicosatetraenoate + oxidized [NADPH--hemoprotein reductase] + H2O + H(+) [RHEA:39759] PMID:9143331
  all-trans-retinal + reduced [NADPH--hemoprotein reductase] + O2 => all-trans-retinoate + oxidized [NADPH--hemoprotein reductase] + H2O + 2 H(+) [RHEA:42088] PMID:9606960
  9-cis-retinal + reduced [NADPH--hemoprotein reductase] + O2 => 9-cis-retinoate + oxidized [NADPH--hemoprotein reductase] + H2O + 2 H(+) [RHEA:65524] PMID:9606960
  Cofactors: heme
  Location: Endoplasmic reticulum membrane; Multi-pass membrane protein. Microsome membrane; Multi-pass membrane protein
  Evidence for the pathway: curator inference (PMID:9143331)
Member: Cytochrome P450 1A2, gene Cyp1a2, UniProt P04799, EC 1.14.14.1, 4.2.1.152
  an organic molecule + reduced [NADPH--hemoprotein reductase] + O2 => an alcohol + oxidized [NADPH--hemoprotein reductase] + H2O + H(+) [RHEA:17149]
  17beta-estradiol + reduced [NADPH--hemoprotein reductase] + O2 => 2-hydroxy-17beta-estradiol + oxidized [NADPH--hemoprotein reductase] + H2O + H(+) [RHEA:47212]
  17beta-estradiol + reduced [NADPH--hemoprotein reductase] + O2 => 4-hydroxy-17beta-estradiol + oxidized [NADPH--hemoprotein reductase] + H2O + H(+) [RHEA:47280]
  estrone + reduced [NADPH--hemoprotein reductase] + O2 => 2-hydroxyestrone + oxidized [NADPH--hemoprotein reductase] + H2O + H(+) [RHEA:47208]
  estrone + reduced [NADPH--hemoprotein reductase] + O2 => 4-hydroxyestrone + oxidized [NADPH--hemoprotein reductase] + H2O + H(+) [RHEA:47292]
  cholesterol + reduced [NADPH--hemoprotein reductase] + O2 => 25-hydroxycholesterol + oxidized [NADPH--hemoprotein reductase] + H2O + H(+) [RHEA:50256]
  all-trans-retinol + reduced [NADPH--hemoprotein reductase] + O2 => all-trans-retinal + oxidized [NADPH--hemoprotein reductase] + 2 H2O + H(+) [RHEA:42092]
  all-trans-retinal + reduced [NADPH--hemoprotein reductase] + O2 => all-trans-retinoate + oxidized [NADPH--hemoprotein reductase] + H2O + 2 H(+) [RHEA:42088]
  (5Z,8Z,11Z,14Z)-eicosatetraenoate + reduced [NADPH--hemoprotein reductase] + O2 => (14R,15S)-epoxy-(5Z,8Z,11Z)-eicosatrienoate + oxidized [NADPH--hemoprotein reductase] + H2O + H(+) [RHEA:49860]
  (5Z,8Z,11Z,14Z)-eicosatetraenoate + reduced [NADPH--hemoprotein reductase] + O2 => (14S,15R)-epoxy-(5Z,8Z,11Z)-eicosatrienoate + oxidized [NADPH--hemoprotein reductase] + H2O + H(+) [RHEA:49856]
  (5Z,8Z,11Z,14Z,17Z)-eicosapentaenoate + reduced [NADPH--hemoprotein reductase] + O2 => (17R,18S)-epoxy-(5Z,8Z,11Z,14Z)-eicosatetraenoate + oxidized [NADPH--hemoprotein reductase] + H2O + H(+) [RHEA:39779]
  (4Z,7Z,10Z,13Z,16Z,19Z)-docosahexaenoate + reduced [NADPH--hemoprotein reductase] + O2 => (19R,20S)-epoxy-(4Z,7Z,10Z,13Z,16Z)-docosapentaenoate + oxidized [NADPH--hemoprotein reductase] + H2O + H(+) [RHEA:52120]
  (5S)-hydroperoxy-(6E,8Z,11Z,14Z)-eicosatetraenoate => 5-oxo-(6E,8Z,11Z,14Z)-eicosatetraenoate + H2O [RHEA:48632]
  (12S)-hydroperoxy-(5Z,8Z,10E,14Z)-eicosatetraenoate => 12-oxo-(5Z,8Z,10E,14Z)-eicosatetraenoate + H2O [RHEA:37947]
  (15S)-hydroperoxy-(5Z,8Z,11Z,13E)-eicosatetraenoate => 15-oxo-(5Z,8Z,11Z,13E)-eicosatetraenoate + H2O [RHEA:48636]
  (13S)-hydroperoxy-(9Z,11E)-octadecadienoate => 13-oxo-(9Z,11E)-octadecadienoate + H2O [RHEA:48716]
  (5Z,8Z,11Z,14Z)-eicosatetraenoate + reduced [NADPH--hemoprotein reductase] + O2 => 13-hydroxy-(5Z,8Z,11Z,14Z)-eicosatetraenoate + oxidized [NADPH--hemoprotein reductase] + H2O + H(+) [RHEA:52292]
  (5Z,8Z,11Z,14Z)-eicosatetraenoate + reduced [NADPH--hemoprotein reductase] + O2 => 19-hydroxy-(5Z,8Z,11Z,14Z)-eicosatetraenoate + oxidized [NADPH--hemoprotein reductase] + H2O + H(+) [RHEA:39759]
  (9Z,12Z)-octadecadienoate + reduced [NADPH--hemoprotein reductase] + O2 => 11-hydroxy-(9Z,12Z)-octadecadienoate + oxidized [NADPH--hemoprotein reductase] + H2O + H(+) [RHEA:52284]
  Cofactors: heme
  Location: Endoplasmic reticulum membrane; Peripheral membrane protein. Microsome membrane; Peripheral membrane protein
  Evidence for the pathway: by similarity
Member: Cytochrome P450 1B1, gene Cyp1b1, UniProt Q64678, EC 1.14.14.1, 4.2.1.152
  an organic molecule + reduced [NADPH--hemoprotein reductase] + O2 => an alcohol + oxidized [NADPH--hemoprotein reductase] + H2O + H(+) [RHEA:17149] PMID:23821647
  17beta-estradiol + reduced [NADPH--hemoprotein reductase] + O2 => 2-hydroxy-17beta-estradiol + oxidized [NADPH--hemoprotein reductase] + H2O + H(+) [RHEA:47212] PMID:23821647
  17beta-estradiol + reduced [NADPH--hemoprotein reductase] + O2 => 4-hydroxy-17beta-estradiol + oxidized [NADPH--hemoprotein reductase] + H2O + H(+) [RHEA:47280] PMID:23821647
  estrone + reduced [NADPH--hemoprotein reductase] + O2 => 2-hydroxyestrone + oxidized [NADPH--hemoprotein reductase] + H2O + H(+) [RHEA:47208]
  estrone + reduced [NADPH--hemoprotein reductase] + O2 => 4-hydroxyestrone + oxidized [NADPH--hemoprotein reductase] + H2O + H(+) [RHEA:47292]
  testosterone + reduced [NADPH--hemoprotein reductase] + O2 => 6beta,17beta-dihydroxyandrost-4-en-3-one + oxidized [NADPH--hemoprotein reductase] + H2O + H(+) [RHEA:46296]
  progesterone + reduced [NADPH--hemoprotein reductase] + O2 => 6beta-hydroxyprogesterone + oxidized [NADPH--hemoprotein reductase] + H2O + H(+) [RHEA:47252]
  progesterone + reduced [NADPH--hemoprotein reductase] + O2 => 16alpha-hydroxyprogesterone + oxidized [NADPH--hemoprotein reductase] + H2O + H(+) [RHEA:47260]
  all-trans-retinol + reduced [NADPH--hemoprotein reductase] + O2 => all-trans-retinal + oxidized [NADPH--hemoprotein reductase] + 2 H2O + H(+) [RHEA:42092]
  all-trans-retinal + reduced [NADPH--hemoprotein reductase] + O2 => all-trans-retinoate + oxidized [NADPH--hemoprotein reductase] + H2O + 2 H(+) [RHEA:42088]
  (5Z,8Z,11Z,14Z)-eicosatetraenoate + reduced [NADPH--hemoprotein reductase] + O2 => (8R,9S)-epoxy-(5Z,11Z,14Z)-eicosatrienoate + oxidized [NADPH--hemoprotein reductase] + H2O + H(+) [RHEA:49884] PMID:20972997
  (5Z,8Z,11Z,14Z)-eicosatetraenoate + reduced [NADPH--hemoprotein reductase] + O2 => (11R,12S)-epoxy-(5Z,8Z,14Z)-eicosatrienoate + oxidized [NADPH--hemoprotein reductase] + H2O + H(+) [RHEA:49880] PMID:20972997
  (5Z,8Z,11Z,14Z)-eicosatetraenoate + reduced [NADPH--hemoprotein reductase] + O2 => (11S,12R)-epoxy-(5Z,8Z,14Z)-eicosatrienoate + oxidized [NADPH--hemoprotein reductase] + H2O + H(+) [RHEA:49876] PMID:20972997
  (5Z,8Z,11Z,14Z)-eicosatetraenoate + reduced [NADPH--hemoprotein reductase] + O2 => (14S,15R)-epoxy-(5Z,8Z,11Z)-eicosatrienoate + oxidized [NADPH--hemoprotein reductase] + H2O + H(+) [RHEA:49856] PMID:20972997
  (5Z,8Z,11Z,14Z)-eicosatetraenoate + reduced [NADPH--hemoprotein reductase] + O2 => (14R,15S)-epoxy-(5Z,8Z,11Z)-eicosatrienoate + oxidized [NADPH--hemoprotein reductase] + H2O + H(+) [RHEA:49860] PMID:20972997
  (5S)-hydroperoxy-(6E,8Z,11Z,14Z)-eicosatetraenoate => 5-oxo-(6E,8Z,11Z,14Z)-eicosatetraenoate + H2O [RHEA:48632]
  (12S)-hydroperoxy-(5Z,8Z,10E,14Z)-eicosatetraenoate => 12-oxo-(5Z,8Z,10E,14Z)-eicosatetraenoate + H2O [RHEA:37947]
  (15S)-hydroperoxy-(5Z,8Z,11Z,13E)-eicosatetraenoate => 15-oxo-(5Z,8Z,11Z,13E)-eicosatetraenoate + H2O [RHEA:48636]
  (13S)-hydroperoxy-(9Z,11E)-octadecadienoate => 13-oxo-(9Z,11E)-octadecadienoate + H2O [RHEA:48716]
  Cofactors: heme
  Regulation: Enzyme activity is increased by cytochrome b5 (PubMed:23821647). Enzyme activity is increased by liposomes containing anionic phospholipids, phosphatidic acid and cardiolipin. Inhibited by naringenin with an IC(50) of 5 uM (By similarity).
  Location: Endoplasmic reticulum membrane; Peripheral membrane protein. Microsome membrane; Peripheral membrane protein. Mitochondrion
  Evidence for the pathway: by similarity
Member: Cytochrome P450 2C11, gene Cyp2c11, UniProt P08683, EC 1.14.14.1
  an organic molecule + reduced [NADPH--hemoprotein reductase] + O2 => an alcohol + oxidized [NADPH--hemoprotein reductase] + H2O + H(+) [RHEA:17149] PMID:10491410, PMID:2434473
  testosterone + reduced [NADPH--hemoprotein reductase] + O2 => 2alpha,17beta-dihydroxyandrost-4-en-3-one + oxidized [NADPH--hemoprotein reductase] + H2O + H(+) [RHEA:65276] PMID:2434473
  testosterone + reduced [NADPH--hemoprotein reductase] + O2 => 16alpha,17beta-dihydroxyandrost-4-en-3-one + oxidized [NADPH--hemoprotein reductase] + H2O + H(+) [RHEA:53196] PMID:2434473
  (5Z,8Z,11Z,14Z)-eicosatetraenoate + reduced [NADPH--hemoprotein reductase] + O2 => (8R,9S)-epoxy-(5Z,11Z,14Z)-eicosatrienoate + oxidized [NADPH--hemoprotein reductase] + H2O + H(+) [RHEA:49884] PMID:10491410
  (5Z,8Z,11Z,14Z)-eicosatetraenoate + reduced [NADPH--hemoprotein reductase] + O2 => (8S,9R)-epoxy-(5Z,11Z,14Z)-eicosatrienoate + oxidized [NADPH--hemoprotein reductase] + H2O + H(+) [RHEA:49928] PMID:10491410
  (5Z,8Z,11Z,14Z)-eicosatetraenoate + reduced [NADPH--hemoprotein reductase] + O2 => (11R,12S)-epoxy-(5Z,8Z,14Z)-eicosatrienoate + oxidized [NADPH--hemoprotein reductase] + H2O + H(+) [RHEA:49880] PMID:10491410
  (5Z,8Z,11Z,14Z)-eicosatetraenoate + reduced [NADPH--hemoprotein reductase] + O2 => (11S,12R)-epoxy-(5Z,8Z,14Z)-eicosatrienoate + oxidized [NADPH--hemoprotein reductase] + H2O + H(+) [RHEA:49876] PMID:10491410
  (5Z,8Z,11Z,14Z)-eicosatetraenoate + reduced [NADPH--hemoprotein reductase] + O2 => (14R,15S)-epoxy-(5Z,8Z,11Z)-eicosatrienoate + oxidized [NADPH--hemoprotein reductase] + H2O + H(+) [RHEA:49860] PMID:10491410
  (5Z,8Z,11Z,14Z)-eicosatetraenoate + reduced [NADPH--hemoprotein reductase] + O2 => (14S,15R)-epoxy-(5Z,8Z,11Z)-eicosatrienoate + oxidized [NADPH--hemoprotein reductase] + H2O + H(+) [RHEA:49856] PMID:10491410
  (5Z,8Z,11Z,14Z,17Z)-eicosapentaenoate + reduced [NADPH--hemoprotein reductase] + O2 => 8,9-epoxy-(5Z,11Z,14Z,17Z)-eicosatetraenoate + oxidized [NADPH--hemoprotein reductase] + H2O + H(+) [RHEA:52168] PMID:15766564
  (5Z,8Z,11Z,14Z,17Z)-eicosapentaenoate + reduced [NADPH--hemoprotein reductase] + O2 => 11,12-epoxy-(5Z,8Z,14Z,17Z)-eicosatetraenoate + oxidized [NADPH--hemoprotein reductase] + H2O + H(+) [RHEA:52172] PMID:15766564
  (5Z,8Z,11Z,14Z,17Z)-eicosapentaenoate + reduced [NADPH--hemoprotein reductase] + O2 => 14,15-epoxy-(5Z,8Z,11Z,17Z)-eicosatetraenoate + oxidized [NADPH--hemoprotein reductase] + H2O + H(+) [RHEA:52176] PMID:15766564
  (5Z,8Z,11Z,14Z,17Z)-eicosapentaenoate + reduced [NADPH--hemoprotein reductase] + O2 => (17S,18R)-epoxy-(5Z,8Z,11Z,14Z)-eicosatetraenoate + oxidized [NADPH--hemoprotein reductase] + H2O + H(+) [RHEA:39783] PMID:15766564
  (5Z,8Z,11Z,14Z,17Z)-eicosapentaenoate + reduced [NADPH--hemoprotein reductase] + O2 => (17R,18S)-epoxy-(5Z,8Z,11Z,14Z)-eicosatetraenoate + oxidized [NADPH--hemoprotein reductase] + H2O + H(+) [RHEA:39779] PMID:15766564
  Cofactors: heme
  Location: Endoplasmic reticulum membrane; Peripheral membrane protein. Microsome membrane; Peripheral membrane protein
  Evidence for the pathway: curator inference (PMID:10491410)
Member: Cytochrome P450 2C23, gene Cyp2c23, UniProt P24470, EC 1.14.14.-
  (5Z,8Z,11Z,14Z)-eicosatetraenoate + reduced [NADPH--hemoprotein reductase] + O2 => (8R,9S)-epoxy-(5Z,11Z,14Z)-eicosatrienoate + oxidized [NADPH--hemoprotein reductase] + H2O + H(+) [RHEA:49884] PMID:10491410
  (5Z,8Z,11Z,14Z)-eicosatetraenoate + reduced [NADPH--hemoprotein reductase] + O2 => (11R,12S)-epoxy-(5Z,8Z,14Z)-eicosatrienoate + oxidized [NADPH--hemoprotein reductase] + H2O + H(+) [RHEA:49880] PMID:10491410
  (5Z,8Z,11Z,14Z)-eicosatetraenoate + reduced [NADPH--hemoprotein reductase] + O2 => (11S,12R)-epoxy-(5Z,8Z,14Z)-eicosatrienoate + oxidized [NADPH--hemoprotein reductase] + H2O + H(+) [RHEA:49876] PMID:10491410
  (5Z,8Z,11Z,14Z)-eicosatetraenoate + reduced [NADPH--hemoprotein reductase] + O2 => (14R,15S)-epoxy-(5Z,8Z,11Z)-eicosatrienoate + oxidized [NADPH--hemoprotein reductase] + H2O + H(+) [RHEA:49860] PMID:10491410
  (5Z,8Z,11Z,14Z)-eicosatetraenoate + reduced [NADPH--hemoprotein reductase] + O2 => (14S,15R)-epoxy-(5Z,8Z,11Z)-eicosatrienoate + oxidized [NADPH--hemoprotein reductase] + H2O + H(+) [RHEA:49856] PMID:10491410
  (5Z,8Z,11Z,14Z,17Z)-eicosapentaenoate + reduced [NADPH--hemoprotein reductase] + O2 => 8,9-epoxy-(5Z,11Z,14Z,17Z)-eicosatetraenoate + oxidized [NADPH--hemoprotein reductase] + H2O + H(+) [RHEA:52168] PMID:15766564
  (5Z,8Z,11Z,14Z,17Z)-eicosapentaenoate + reduced [NADPH--hemoprotein reductase] + O2 => 11,12-epoxy-(5Z,8Z,14Z,17Z)-eicosatetraenoate + oxidized [NADPH--hemoprotein reductase] + H2O + H(+) [RHEA:52172] PMID:15766564
  (5Z,8Z,11Z,14Z,17Z)-eicosapentaenoate + reduced [NADPH--hemoprotein reductase] + O2 => 14,15-epoxy-(5Z,8Z,11Z,17Z)-eicosatetraenoate + oxidized [NADPH--hemoprotein reductase] + H2O + H(+) [RHEA:52176] PMID:15766564
  (5Z,8Z,11Z,14Z,17Z)-eicosapentaenoate + reduced [NADPH--hemoprotein reductase] + O2 => (17R,18S)-epoxy-(5Z,8Z,11Z,14Z)-eicosatetraenoate + oxidized [NADPH--hemoprotein reductase] + H2O + H(+) [RHEA:39779] PMID:15766564
  (5Z,8Z,11Z,14Z,17Z)-eicosapentaenoate + reduced [NADPH--hemoprotein reductase] + O2 => (17S,18R)-epoxy-(5Z,8Z,11Z,14Z)-eicosatetraenoate + oxidized [NADPH--hemoprotein reductase] + H2O + H(+) [RHEA:39783] PMID:15766564
  20-hydroxy-(5Z,8Z,11Z,14Z)-eicosatetraenoate + reduced [NADPH--hemoprotein reductase] + O2 => 20-hydroxy-8,9-epoxy-(5Z,11Z,14Z)-eicosatrienoate + oxidized [NADPH--hemoprotein reductase] + H2O + H(+) [RHEA:64980] PMID:14742258
  Cofactors: heme
  Location: Endoplasmic reticulum membrane. Microsome membrane
  Evidence for the pathway: experimental (PMID:10491410, PMID:8246128)
Member: Cytosolic phospholipase A2, gene Pla2g4a, UniProt P50393, EC 3.1.1.4, 3.1.1.5
  a 1,2-diacyl-sn-glycero-3-phosphocholine + H2O => a 1-acyl-sn-glycero-3-phosphocholine + a fatty acid + H(+) [RHEA:15801]
  a 1-O-alkyl-2-acyl-sn-glycero-3-phosphocholine + H2O => a 1-O-alkyl-sn-glycero-3-phosphocholine + a fatty acid + H(+) [RHEA:36231]
  a 1-acyl-sn-glycero-3-phosphocholine + H2O => sn-glycerol 3-phosphocholine + a fatty acid + H(+) [RHEA:15177]
  1-hexadecanoyl-2-(5Z,8Z,11Z,14Z-eicosatetraenoyl)-sn-glycero-3-phosphocholine + H2O => 1-hexadecanoyl-sn-glycero-3-phosphocholine + (5Z,8Z,11Z,14Z)-eicosatetraenoate + H(+) [RHEA:40427]
  1,2-di-(5Z,8Z,11Z,14Z-eicosatetraenoyl)-sn-glycero-3-phosphocholine + H2O => 1-(5Z,8Z,11Z,14Z-eicosatetraenoyl)-sn-glycero-3-phosphocholine + (5Z,8Z,11Z,14Z)-eicosatetraenoate + H(+) [RHEA:41075]
  1-octadecanoyl-2-(5Z,8Z,11Z,14Z-eicosatetraenoyl)-sn-glycero-3-phosphocholine + H2O => 1-octadecanoyl-sn-glycero-3-phosphocholine + (5Z,8Z,11Z,14Z)-eicosatetraenoate + H(+) [RHEA:40519]
  1-hexadecanoyl-2-(9Z,12Z-octadecadienoyl)-sn-glycero-3-phosphocholine + H2O => (9Z,12Z)-octadecadienoate + 1-hexadecanoyl-sn-glycero-3-phosphocholine + H(+) [RHEA:40811]
  1-octadecanoyl-2-(9Z,12Z,15Z-octadecatrienoyl)-sn-glycero-3-phosphocholine + H2O => (9Z,12Z,15Z)-octadecatrienoate + 1-octadecanoyl-sn-glycero-3-phosphocholine + H(+) [RHEA:41307]
  1-(5Z,8Z,11Z,14Z-eicosatetraenoyl)-2-hexadecanoyl-sn-glycero-3-phosphocholine + H2O => 1-(5Z,8Z,11Z,14Z-eicosatetraenoyl)-sn-glycero-3-phosphocholine + hexadecanoate + H(+) [RHEA:41071]
  1-O-hexadecyl-2-(5Z,8Z,11Z,14Z)-eicosatetraenoyl-sn-glycero-3-phosphocholine + H2O => 1-O-hexadecyl-sn-glycero-3-phosphocholine + (5Z,8Z,11Z,14Z)-eicosatetraenoate + H(+) [RHEA:41067]
  1,2-di-(9Z-octadecenoyl)-sn-glycero-3-phospho-(1'-sn-glycerol) + H2O => 1-(9Z-octadecenoyl)-sn-glycero-3-phospho-(1'-sn-glycerol) + (9Z)-octadecenoate + H(+) [RHEA:41123]
  1-octadecanoyl-2-(5Z,8Z,11Z,14Z-eicosatetraenoyl)-sn-glycero-3-phosphate + H2O => 1-octadecanoyl-sn-glycero-3-phosphate + (5Z,8Z,11Z,14Z)-eicosatetraenoate + H(+) [RHEA:40451]
  1-hexadecanoyl-sn-glycero-3-phosphocholine + H2O => sn-glycerol 3-phosphocholine + hexadecanoate + H(+) [RHEA:40435]
  2-(prostaglandin E2)-sn-glycero-3-phosphoethanolamine + H2O => sn-glycero-3-phosphoethanolamine + prostaglandin E2 + H(+) [RHEA:53704]
  2-[(15S)-hydroxy-(5Z,8Z,11Z,13E)-eicosatetraenoyl]-sn-glycero-3-phosphocholine + H2O => (15S)-hydroxy-(5Z,8Z,11Z,13E)-eicosatetraenoate + sn-glycerol 3-phosphocholine + H(+) [RHEA:53700]
  2-[(15R)-hydroxy-(5Z,8Z,11Z,13E)-eicosatetraenoyl]-sn-glycero-3-phosphocholine + H2O => (15R)-hydroxy-(5Z,8Z,11Z,13E)-eicosatetraenoate + sn-glycerol 3-phosphocholine + H(+) [RHEA:53696]
  2-(prostaglandin E2)-sn-glycero-3-phosphocholine + H2O => prostaglandin E2 + sn-glycerol 3-phosphocholine + H(+) [RHEA:53692]
  2-[(11R)-hydroxy-(5Z,8Z,12E,14Z)-eicosatetraenoyl]-sn-glycero-3-phosphocholine + H2O => (11R)-hydroxy-(5Z,8Z,12E,14Z)-eicosatetraenoate + sn-glycerol 3-phosphocholine + H(+) [RHEA:53688]
  1-(5Z,8Z,11Z,14Z-eicosatetraenoyl)-2-O-hexadecyl-sn-glycero-3-phosphocholine + H2O => 2-O-hexadecyl-sn-glycero-3-phosphocholine + (5Z,8Z,11Z,14Z)-eicosatetraenoate + H(+) [RHEA:41271]
  1-octadecanoyl-2-(5Z,8Z,11Z,14Z-eicosatetraenoyl)-sn-glycero-3-phosphocholine + glycerol => 1-(5Z,8Z,11Z,14Z-eicosatetraenoyl)-glycerol + 1-octadecanoyl-sn-glycero-3-phosphocholine [RHEA:41099]
  1-octadecanoyl-2-(9Z,12Z,15Z-octadecatrienoyl)-sn-glycero-3-phosphocholine + glycerol => 1-(9Z,12Z,15Z-octadecatrienoyl)-glycerol + 1-octadecanoyl-sn-glycero-3-phosphocholine [RHEA:41087]
  Regulation: Activated by cytosolic calcium, which is necessary for binding to membrane lipids. Activated by phosphorylation in response to mitogenic stimuli.
  Location: Cytoplasm. Golgi apparatus membrane. Nucleus envelope
  Evidence for the pathway: by similarity
